2,3,4,5-tetrachlorophenate
Homo sapiens, Comparative Toxicogenomics Database, MeSH C039674

2,3,4,5-tetrachlorophenate results in decreased activity of protein:
- SULT1A1, SULT1A3, SULT1B1, SULT1E1 (PMID 39855580)

Interactions in context:
- GRIP1 gene SNP affects the susceptibility to 2,3,4,5-tetrachlorophenate (PMID 25622337)
- HLCS gene SNP affects the susceptibility to 2,3,4,5-tetrachlorophenate (PMID 25622337)
- LYZL1 gene SNP affects the susceptibility to 2,3,4,5-tetrachlorophenate (PMID 25622337)
- SLC6A19 gene SNP affects the susceptibility to 2,3,4,5-tetrachlorophenate (PMID 25622337)
- TSPAN15 gene SNP affects the susceptibility to 2,3,4,5-tetrachlorophenate (PMID 25622337)
- ZNF804B gene SNP affects the susceptibility to 2,3,4,5-tetrachlorophenate (PMID 25622337)
